Relations of Homo sapiens PRB2 in Comparative Toxicogenomics Database, through Pathway Commons

PRB2 is affected by Resveratrol [PMID 23557933]; benzo[a]pyrene [PMID 27901495]; perfluorononanoic acid [PMID 25812627]; perfluorooctanoic acid [PMID 25812627].